(13Z,16Z,19Z,22Z,25Z)-octacosapentaenoyl-CoA + malonyl-CoA + H(+) = 3-oxo-(15Z,18Z,21Z,24Z,27Z)-triacontapentaenoyl-CoA + CO2 + CoA
Rhea reaction RHEA:36843

Left side:
- (13Z,16Z,19Z,22Z,25Z)-octacosapentaenoyl-CoA [(13Z,16Z,19Z,22Z,25Z)-octacosapentaenoyl-CoA(4−)]: CHEBI:74233; formula C49H76N7O17P3S, charge -4; SMILES CC/C=C\C/C=C\C/C=C\C/C=C\C/C=C\CCCCCCCCCCCC(=O)SCCNC(=O)CCNC(=O)[C@H](O)C(C)(C)COP(=O)([O-])OP(=O)([O-])OC[C@H]1O[C@@H](n2cnc3c(N)ncnc32)[C@H](O)[C@@H]1OP(=O)([O-])[O-]
- malonyl-CoA [malonyl-CoA(5−)]: CHEBI:57384; formula C24H33N7O19P3S, charge -5; SMILES CC(C)(COP(=O)([O-])OP(=O)([O-])OC[C@H]1O[C@@H](n2cnc3c(N)ncnc32)[C@H](O)[C@@H]1OP(=O)([O-])[O-])[C@@H](O)C(=O)NCCC(=O)NCCSC(=O)CC(=O)[O-]
- H(+) [hydron]: CHEBI:15378; formula H, charge 1; SMILES [H+]
Right side:
- 3-oxo-(15Z,18Z,21Z,24Z,27Z)-triacontapentaenoyl-CoA [(15Z,18Z,21Z,24Z,27Z)-3-oxotriacontapentaenoyl-CoA(4−)]: CHEBI:74246; formula C51H78N7O18P3S, charge -4; SMILES CC/C=C\C/C=C\C/C=C\C/C=C\C/C=C\CCCCCCCCCCCC(=O)CC(=O)SCCNC(=O)CCNC(=O)[C@H](O)C(C)(C)COP(=O)([O-])OP(=O)([O-])OC[C@H]1O[C@@H](n2cnc3c(N)ncnc32)[C@H](O)[C@@H]1OP(=O)([O-])[O-]
- CO2 [carbon dioxide]: CHEBI:16526; formula CO2, charge 0; SMILES O=C=O
- CoA [coenzyme A(4−)]: CHEBI:57287; formula C21H32N7O16P3S, charge -4; SMILES CC(C)(COP(=O)([O-])OP(=O)([O-])OC[C@H]1O[C@@H](n2cnc3c(N)ncnc32)[C@H](O)[C@@H]1OP(=O)([O-])[O-])[C@@H](O)C(=O)NCCC(=O)NCCS
Reaction SMILES (left to right): CC/C=C\C/C=C\C/C=C\C/C=C\C/C=C\CCCCCCCCCCCC(=O)SCCNC(=O)CCNC(=O)[C@H](O)C(C)(C)COP(=O)([O-])OP(=O)([O-])OC[C@H]1O[C@@H](N2C=NC3=C2N=CN=C3N)[C@H](O)[C@@H]1OP(=O)([O-])[O-].CC(C)(COP(=O)([O-])OP(=O)([O-])OC[C@H]1O[C@@H](N2C=NC3=C2N=CN=C3N)[C@H](O)[C@@H]1OP(=O)([O-])[O-])[C@@H](O)C(=O)NCCC(=O)NCCSC(=O)CC(=O)[O-].[H+]>>CC/C=C\C/C=C\C/C=C\C/C=C\C/C=C\CCCCCCCCCCCC(=O)CC(=O)SCCNC(=O)CCNC(=O)[C@H](O)C(C)(C)COP(=O)([O-])OP(=O)([O-])OC[C@H]1O[C@@H](N2C=NC3=C2N=CN=C3N)[C@H](O)[C@@H]1OP(=O)([O-])[O-].O=C=O.CC(C)(COP(=O)([O-])OP(=O)([O-])OC[C@H]1O[C@@H](N2C=NC3=C2N=CN=C3N)[C@H](O)[C@@H]1OP(=O)([O-])[O-])[C@@H](O)C(=O)NCCC(=O)NCCS
Status: approved, chemically balanced.
Gene Ontology function: GO:0009922 fatty acid elongase activity
Specific form of: a very-long-chain acyl-CoA + malonyl-CoA + H(+) = a very-long-chain 3-oxoacyl-CoA + CO2 + CoA (RHEA:32727)

Enzymes curated in Swiss-Prot (4 proteins, 4 organisms):
- Homo sapiens (Human): ELOVL4, Very long chain fatty acid elongase 4 (Q9GZR5; physiological direction left-to-right; by similarity)
- Macaca fascicularis (Crab-eating macaque) (Cynomolgus monkey): ELOVL4, Very long chain fatty acid elongase 4 (Q95K73; physiological direction left-to-right; by similarity)
- Macaca mulatta (Rhesus macaque): ELOVL4, Very long chain fatty acid elongase 4 (Q3S8M4; physiological direction left-to-right; by similarity)
- Mus musculus (Mouse): Elovl4, Very long chain fatty acid elongase 4 (Q9EQC4; physiological direction left-to-right; curator inference; PMID:18728184)

Literature: PMID:18728184
